c-Myb promotes the survival of CD4+CD8+ double positive thymocytes through up-regulation of Bcl-xL
c-Myb promotes the survival of CD4+CD8+ double positive thymocytes through up-regulation of Bcl-xL. Joan Yuan, et al. J Immunol. ;184(6):2793-2804. PMC2856624, F7

Bcl-xL is necessary for the survival of small pre-selection DP thymocytes during αβT cell development. c-Myb, RORγt and TCF-1 are all required to efficiently up-regulate Bcl-xL expression in DP thymocytes. RORγt also promotes the large to small pre-selection DP transition. Increased c-Myb expression in small pre-selection DP thymocytes promotes the expression of Bcl-xL by a genetic pathway independent of RORγt and TCF-1. Expression of RORγt appears to be TCF-1 dependent.

Candidate Homo sapiens genes, from OCR of the figure and alias matching: TCF7, CD69, BCL2L1, MYB
